# C1y-C2y:*-*:C1z+N1y+N1y-C1z+N1y+N2y; N1y-N2y:*-*:C1y+C8y+O1b-C2y+C8y+O3a
KEGG reaction class RC03547 (atom-type changes at the reaction centre, the different atoms and the matched atoms)

[Substrate-product pairs]
- N1-Hydroxy-roquefortine C / Roquefortine L

[Reactions]
- N1-Hydroxy-roquefortine C + [Reduced NADPH---hemoprotein reductase] + Oxygen <=> Roquefortine L + [Oxidized NADPH---hemoprotein reductase] + 2 H2O (R12445)

[Pathways]
- Staurosporine biosynthesis (rn00404)
- Biosynthesis of secondary metabolites (rn01110)

[Orthologs]
- mycotoxins biosynthesis FAD-dependent monooxygenase [EC:1.14.14.-] (K23890)
